Organism: Pedobacter sp. BAL39
Source: RegPrecise 3
Regulator type: Transcription factor
Size: 1 genes in 1 operons
Method: comparative genomics reconstruction; positions are relative to the first gene's start codon

Regulated operons:
Operon COG702
  Site: GTCTGGACTG-(13)-AGTTGGATGG-(6)-CAATCCAAAC at -236 (score 11.9)
  COG702 (PBAL39_16229): predicted nucleoside-diphosphate-sugar epimerase/NmrA family protein

Regulon: Cpin_2755 regulon
Regulator family: GntR/MocR
Regulator locus tag: PBAL39_16224
Regulog: Cpin_2755 - Sphingobacteria
